Organism: Homo sapiens
Source: HGNC, mainclass

Members (6):
CLUAP1, IFT172, IFT20, IFT57, IFT80, TRAF3IP1

Category: IFT-B2 complex